# C8x-C8y:*-C5a:C8x+C8y-C8x+C8y
KEGG reaction class RC01921 (atom-type changes at the reaction centre, the different atoms and the matched atoms)

Substrate-product pairs
  2,6-Dihydroxypyridine / 2,6-Dihydroxypseudooxynicotine

Reactions
  2,6-Dihydroxypseudooxynicotine + H2O <=> 2,6-Dihydroxypyridine + 4-Methylaminobutyrate (R07515)

Pathways
  Nicotinate and nicotinamide metabolism (rn00760)
  Metabolic pathways (rn01100)
  Microbial metabolism in diverse environments (rn01120)

Orthologs
  2,6-dihydroxypseudooxynicotine hydrolase [EC:3.7.1.19] (K19188)
